Text mining of the figure suggests these Homo sapiens genes: PLA2G15, ACSS2, ACCS, KLK15, ACO1, ACSL6, ACSL5

Caption: Regulation of genes involved in ethylene biosynthesis upon CMV infection in pepper. (A) The ethylene biosynthesis pathway and key enzymes. (B) Ethylene biosynthesis-associated genes upregulated in response to CMV infection. The changes in gene expression were calculated using a log scale of the FPKM data obtained using RNA-seq.
Paper: Ethylene emitted by viral pathogen-infected pepper (Capsicum annuum L.) plants is a volatile chemical cue that attracts aphid vectors. Sun-Jung Kwon, et al. Front Plant Sci. 2022;13:994314. PMC9559363, F5
Pathway figure: Ethylene emitted by viral pathogen-infected pepper (Capsicum annuum L.) plants is a volatile chemical cue that attracts aphid vectors
